(13R)-hydroperoxy-(9Z,11E,15Z)-octadecatrienoate (cpd37474) in ModelSEED biochemistry

formula C18H29O4, charge -1; SMILES CC/C=C\C[C@H](/C=C/C=C\CCCCCCCC(=O)[O-])OO; InChIKey UYQGVDXDXBAABN-YVCRHRKHSA-M

Synonyms: (13R)-HPOTrE(1-); (13R)-hydroperoxy-(9Z,11E,15Z)-octadeca-9,11,15-trienoate; (9Z,11E,13R,15Z)-13-hydroperoxyoctadeca-9,11,15-trienoate; 13(R)-HPOTrE(1-)

ChEBI 133987

Formed in:
- O2 + Linolenate => (13R)-hydroperoxy-(9Z,11E,15Z)-octadecatrienoate (rxn53107)
- (11R)-hydroperoxy-(9Z,12Z,15Z)-octadecatrienoate <=> (13R)-hydroperoxy-(9Z,11E,15Z)-octadecatrienoate (rxn53116)